BPIFC
Organism: Homo sapiens
Identifier: Q8NFQ6
Protein name: BPI fold-containing family C protein

Regulation collected from pathway and interaction resources:
1. FOXP3 (Forkhead box protein P3) regulates transcription of BPIFC [HTRIdb; PMID 20554955]

Intercellular roles and location: ecm, secreted